SRPK1: pathway-derived functional interactions
Reactome functional interaction network. Organism: Homo sapiens.

- SRPK1 acts on [catalysis] PRM1, PRM2.